Occurrence, Cytoplasmic vacuolization (Renal tubule)
Key event 818, AOP-Wiki

Level of organisation: Organ
Organ: kidney
Component: process autophagic cell death (GO:0048102), object renal tubule (UBERON:0009773), action occurrence
Upstream events: Thyroxine (T4) in serum, Decreased; Increased, Serum creatinine
Downstream events: Decreased, Glomerular filtration; Decreased, Renal plasma flow; Decreased, Sodium reabsorption; Decreased, Renal ability to dilute urine
Taxa (evidence): Sprague-Dawley, human

Part of:
- Kidney dysfunction by decreased thyroid hormone (AOP 128, as key event)